A drug

## Properties
- Formula: C10H15NO
- Exact mass: 165.1154
- Mol weight: 165.23
- Source: Ephedra sinica

## Efficacy
- Bronchodilator, Adrenergic receptor agonist

## Targets
- ADRA1
- ADRA2
- ADRB

## Pathways of the targets
- Calcium signaling pathway (hsa04020)
- Neuroactive ligand-receptor interaction (hsa04080)
- Adrenergic signaling in cardiomyocytes (hsa04261)
- Vascular smooth muscle contraction (hsa04270)
- Salivary secretion (hsa04970)

## Class
- Cardiovascular agent
- DG01703  Cardiotonic
- DG01702  Phenethylamine cardiotonic
- DG01456  Adrenergic receptor agonist
- Respiratory system agent
- DG03282  Ephedrine-containing preparation

The drug described above: Ephedrine (USP)
KEGG drug D00124

## Classification
- Anatomical Therapeutic Chemical (ATC) classification > C CARDIOVASCULAR SYSTEM > C01 CARDIAC THERAPY > C01C CARDIAC STIMULANTS EXCL. CARDIAC GLYCOSIDES > C01CA Adrenergic and dopaminergic agents > C01CA26 Ephedrine
- Anatomical Therapeutic Chemical (ATC) classification > R RESPIRATORY SYSTEM > R01 NASAL PREPARATIONS > R01A DECONGESTANTS AND OTHER NASAL PREPARATIONS FOR TOPICAL USE > R01AA Sympathomimetics, plain > R01AA03 Ephedrine
- Anatomical Therapeutic Chemical (ATC) classification > R RESPIRATORY SYSTEM > R01 NASAL PREPARATIONS > R01A DECONGESTANTS AND OTHER NASAL PREPARATIONS FOR TOPICAL USE > R01AB Sympathomimetics, combinations excl. corticosteroids > R01AB05 Ephedrine
- Anatomical Therapeutic Chemical (ATC) classification > R RESPIRATORY SYSTEM > R03 DRUGS FOR OBSTRUCTIVE AIRWAY DISEASES > R03C ADRENERGICS FOR SYSTEMIC USE > R03CA Alpha- and beta-adrenoreceptor agonists > R03CA02 Ephedrine
- Anatomical Therapeutic Chemical (ATC) classification > S SENSORY ORGANS > S01 OPHTHALMOLOGICALS > S01F MYDRIATICS AND CYCLOPLEGICS > S01FB Sympathomimetics excl. antiglaucoma preparations > S01FB02 Ephedrine
- Risk category of Japanese OTC drugs > Second-class OTC drugs > Inorganic and organic chemicals > Ephedrine
- Drug groups > Cardiovascular agent > DG01703  Cardiotonic > DG01702  Phenethylamine cardiotonic > DG00227  Ephedrine
- Drug groups > Cardiovascular agent > DG01456  Adrenergic receptor agonist > DG00227  Ephedrine
- Drug groups > Respiratory system agent > DG03282  Ephedrine-containing preparation > DG00227  Ephedrine
- Target-based classification of drugs > G Protein-coupled receptors > Rhodopsin family > Adrenaline > ADRA1
- Target-based classification of drugs > G Protein-coupled receptors > Rhodopsin family > Adrenaline > ADRA2
- Target-based classification of drugs > G Protein-coupled receptors > Rhodopsin family > Adrenaline > ADRB

## Comment
- Phenethylamine derivative
- Ephedra alkaloid
- Same as: C01575
- ATC code: C01CA26 R01AA03 R01AB05 R03CA02 S01FB02
- Chemical structure group: DG00227
- Product (DG00227): D01386<JP> D04018<US>

## Cross-references
- CAS: 299-42-3
- PubChem: 7847192
- ChEBI: 15407
- LigandBox: D00124
- J-GLOBAL: J9.314I
